Reaction: L-threo-3-methylaspartate carboxy-aminomethylmutase
KEGG reaction R00262

[Equation]
L-threo-3-Methylaspartate <=> L-Glutamate

[Compounds]
- L-Glutamate (C00025, C5H9NO4)
- L-threo-3-Methylaspartate (C03618, C5H9NO4)

[Substrate-product pairs]
- L-Glutamate / L-threo-3-Methylaspartate (RC01221)

[Pathways]
- Glyoxylate and dicarboxylate metabolism (map00630)
- C5-Branched dibasic acid metabolism (map00660)
- Metabolic pathways (map01100)
- Microbial metabolism in diverse environments (map01120)
- Carbon metabolism (map01200)

[Modules]
- Methylaspartate cycle (M00740)

[Enzymes]
- methylaspartate mutase (EC 5.4.99.1)

[Orthologs]
- methylaspartate mutase sigma subunit (glmS, mutS, K01846)
- methylaspartate mutase epsilon subunit (glmE, mutE, K19268)

[Cross-references]
- RHEA: 12860
